Target: ARHGAP25
Organism: Homo sapiens
Identifier: P42331
Protein name: Rho GTPase-activating protein 25

Regulation collected from pathway and interaction resources:
AR (Androgen receptor) regulates transcription of ARHGAP25 [HTRIdb; PMID 20610535]
E2F4 (Transcription factor E2F4) regulates transcription of ARHGAP25 [HTRIdb; PMID 17531812]
FOXP3 (Forkhead box protein P3) regulates transcription of ARHGAP25 [HTRIdb; PMID 20554955]
TP73 (Tumor protein p73) regulates transcription of ARHGAP25 [HTRIdb; PMID 21245298]

Intercellular roles and location: intracellular